A compound

[Properties]
- Formula: C7H5Br2NO2
- Exact mass: 292.8687
- Mol weight: 294.93

[Reactions]
- Bromoxynil + H2O <=> this compound (R07780, EC 4.2.1.84)
- this compound + H2O <=> 3,5-Dibromo-4-hydroxybenzoate + Ammonia (R07782, EC 3.5.1.-)

[Pathways]
- Fluorobenzoate degradation (map00364)
- Microbial metabolism in diverse environments (map01120)

This compound is 3,5-Dibromo-4-hydroxybenzamide.
KEGG compound C16246

[Cross-references]
- CAS: 3037-56-7
- PubChem: 47205554
- ChEBI: 19896
- J-GLOBAL: J1.273.121C
